Pathway figure: Role of the N-end rule pathway in RGS protein degradation
Paper: Thinking Outside of the “RGS Box”: New Approaches to Therapeutic Targeting of Regulators of G Protein Signaling. Benita Sjögren, et al. Mol Pharmacol. 2010 Oct;78(4):550-557. PMC2981398, F1
Candidate Homo sapiens genes, from OCR of the figure and alias matching: NTAN1, ATE1, RGS1, RGS17, RGS2, RGS10, RGS18, RGS5, RGS4, RGS8, RGS6, RGS7, RGS11, RGS3, RGS13

Caption: Role of the N-end rule pathway in RGS protein degradation. The N-end rule pathway of protein degradation is based on destabilizing residues in the N terminus of a protein. These are represented with standard one-letter amino acid codes. The primary destabilizing residues (green) are ubiquitylated by a series of enzymes initially identified in yeast, N-recognin (Ubr1p, E3), Ub-conjugating enzyme (Ubc2p, E2), and Ub-activating enzyme (Uba1p, E1), and then are targeted for proteasomal degradation. The secondary residues [yellow; Asp (D) and Glu (E)] must first be arginylated by R-transferase (mammalian ATE-1) to create primary N-degrons. The third secondary destabilizing residue, Cys (C), is oxidized before arginylation. Finally, the tertiary destabilizing residues (red) Asn (N) and Gln (Q) are converted to secondary residues by the mammalian N-terminal amidases specific for asparagine (Ntan1) and glutamine (Ntaq1), respectively. Several RGS proteins are predicted substrates for this pathway based on their N-terminal residues (indicated in the figure). RGS4, RGS5, and RGS16 (purple) are so far the only RGS proteins confirmed to be degraded by this pathway (; ; ). Also shown are native RGS proteins predicted to be stable and mutant RGS proteins that are either stabilized or have been shown to be degraded through the proteasome ().
